Relations of Homo sapiens VNN3P in HumanCyc, through Pathway Commons
Pathway Commons derived these pairs by rule from the database's reactions. Any PMIDs belong to those reactions, and may not test the pair.

VNN3P catalyses a step that precedes the step catalysed by ADO [PMID 17581819]; PANK1 [PMID 10567687, 11491533, 17631502]; PANK2 [PMID 10567687, 11491533]; PANK3 [PMID 10567687, 11491533, 17631502]; PANK4 [PMID 10567687, 11491533].
VNN3P controls consumption of pantetheine [PMID 10567687, 11491533].
VNN3P controls production of (R)-pantothenate; cysteaminium [PMID 10567687, 11491533].